Pathway figure: The glycolytic pathway in different cell types
Paper: Hypoxia Pathway Proteins As Central Mediators of Metabolism in the Tumor Cells and Their Microenvironment. Sundary Sormendi, et al. Front Immunol. 2018;9:40. PMC5796897, F2

Caption: Schematic representation of the glycolytic pathway in different cell types. Metabolic intermediates such as lactate inhibit the PHD function, leading to accumulation of hypoxia-inducible factor (HIF) which regulates expression of several glycolytic enzymes. Importantly, HIF balances glucose metabolism: (1) by inducing expression of LDH, leading to conversion of pyruvate to lactate, (2) as well as dampening the entry of pyruvate in the TCA cycle through inhibition of PDH by pyruvate dehydrogenase kinase (PDK) overexpression. Particularly, cancer cells (CC: orange) show increased expression of PKM2, the limiting rate enzyme of glycolysis, favoring glucose metabolism. CCs as well as endothelial cells (ECs: pink) show increase expression of MCT, facilitating lactate uptake for oxidative phosphorylation. Pro-tumoral M2 macrophages (light blue) present increased expression of phosphofructo-2-kinase/fructose-2,6-biphosphatase 3 (PFKFB3) isoform, enhancing glycolysis in these cells, whereas anti-tumoral M1 (dark blue) express the low activity isoform PFKFB1. Activation of T cells (green) via TCR-CD28 leads to enhanced glycolysis essential for their effector functions in an mTOR/HIF-dependent manner.
